Participants:
- (8Z,11Z,14Z)-eicosatrienoate [all-cis-icosa-8,11,14-trienoate]: CHEBI:71589; formula C20H33O2, charge -1; SMILES CCCCC/C=C\C/C=C\C/C=C\CCCCCCC(=O)[O-]
- O2 [dioxygen]: CHEBI:15379; formula O2, charge 0; SMILES O=O
- (12S)-hydroperoxy-(8Z,10E,14Z)-eicosatrienoate [12(S)-HPE(8,10,14)TrE(1−)]: CHEBI:78047; formula C20H33O4, charge -1; SMILES CCCCC/C=C\C[C@@H](/C=C/C=C\CCCCCCC(=O)[O-])OO
Reaction SMILES (left to right): CCCCC/C=C\C/C=C\C/C=C\CCCCCCC(=O)[O-].O=O>>CCCCC/C=C\C[C@@H](/C=C/C=C\CCCCCCC(=O)[O-])OO
Status: approved, chemically balanced.

Enzymes curated in Swiss-Prot (5 proteins, 3 organisms):
- Homo sapiens (Human): ALOX12, Polyunsaturated fatty acid lipoxygenase ALOX12 (P18054; physiological direction left-to-right; experimental; PMID:22984144)
- Mus musculus (Mouse): Alox12, Polyunsaturated fatty acid lipoxygenase ALOX12 (P39655; physiological direction left-to-right; experimental; PMID:11256953); Alox12e, Polyunsaturated fatty acid (12S)/(13S)-lipoxygenase, epidermal-type (P55249; physiological direction left-to-right; experimental; PMID:11256953)
- Rattus norvegicus (Rat): Alox12e, Polyunsaturated fatty acid (12S)/(13S)-lipoxygenase, epidermal-type (D3ZQF9; physiological direction left-to-right; by similarity); Alox12, Polyunsaturated fatty acid lipoxygenase ALOX12 (F1LQ70; physiological direction left-to-right; by similarity)

Literature: PMID:11256953, PMID:22984144

These participants make up RHEA:41328: (8Z,11Z,14Z)-eicosatrienoate + O2 = (12S)-hydroperoxy-(8Z,10E,14Z)-eicosatrienoate
Specific form of: (8Z,11Z,14Z)-eicosatrienoate + O2 = (8Z,10E,14Z)-12-hydroperoxyeicosatrienoate (RHEA:43468)
